NAD(+) biosynthesis in Lactococcus lactis subsp. cremoris (strain SK11)

Class: Cofactor biosynthesis

Sub-pathway: NAD(+) from deamido-NAD(+) (ammonia route)
Step 1 of 1: NH(3)-dependent NAD(+) synthetase, gene nadE (LACR_1204), UniProt Q02Z86, EC 6.3.1.5
  deamido-NAD(+) + NH4(+) + ATP = AMP + diphosphate + NAD(+) + H(+) [RHEA:21188]
  Function: Catalyzes the ATP-dependent amidation of deamido-NAD to form NAD. Uses ammonia as a nitrogen source.
  Evidence for the pathway: by sequence model
